Organism: Homo sapiens
Source: Raredon 2019

Ligand -> receptor pairs (+ joins subunits):
ANGPT1 -> TEK
ANGPT1 -> TIE1
ANGPT2 -> TEK
ANGPTL1 -> TEK

Ligand-side genes: ANGPT1 (Angiopoietin-1); ANGPT2 (Angiopoietin-2); ANGPTL1 (Angiopoietin-related protein 1)
Receptor genes: TEK (Angiopoietin-1 receptor); TIE1 (Tyrosine-protein kinase receptor Tie-1)

Signalling family: ANGPT